AIP: pathway-derived functional interactions
Reactome functional interaction network. Organism: Homo sapiens.

- AIP is acted on by [expression control] MAX, YY1.
- AIP is functionally linked, without direction, to [same complex, shared input] AHR.
- AIP is functionally linked, without direction, to [same complex] HSP90AB1, PTGES3.